A KEGG ortholog group

The ortholog described above: glucosamine inositolphosphorylceramide transferase
KEGG ortholog K28824
Symbol: GINT1
EC: 2.4.1.-

Genes in model organisms:
* Arabidopsis thaliana (thale cress): AT5G04500
* Oryza sativa japonica (Japanese rice): 4333742, GINT1
